Pathway figure: Enhancing Saccharomyces cerevisiae Taxane Biosynthesis and Overcoming Nutritional Stress-Induced Pseudohyphal Growth
Paper: Enhancing Saccharomyces cerevisiae Taxane Biosynthesis and Overcoming Nutritional Stress-Induced Pseudohyphal Growth. Laura Ellen Walls, et al. Microorganisms. 2022 Jan;10(1):163. PMC8778766, F1
Possible Homo sapiens genes, matched automatically to the figure's text: HMGB1, HMGB1P5, HMGB2, IDI1, PLPP1, VANGL2, CTSC, MSX2, PTPN5, POR, PLXNA2

Caption: Engineered biosynthetic pathway in the Saccharomyces cerevisiae strain LRS6. Galactose is converted to the universal diterpenoid precursor, GGPP, via the mevalonate pathway. The first enzyme in the paclitaxel pathway, TASY, catalyzes the conversion of GGPP to taxadiene and small amounts of its isomer, iso-taxadiene. The second enzyme, CYP725A4, coupled with its cognate reductase subsequently catalyzes the oxidation of taxadiene to T5αol. The third enzyme, TAT, then catalyzes the acetylation of T5αol. The native, overexpressed genes are highlighted in green, whilst heterologous genes are highlighted in red. The dashed arrows highlight the undesirable side-products; the structures of the two well-characterized by-products, OCT and iso-OCT are shown.
